gamma-Linolenic Acid
Rattus norvegicus, Comparative Toxicogenomics Database, MeSH D017965

Interactions in context:
- gamma-Linolenic Acid inhibits the reaction [Capsaicin results in increased activity of TRPV1 protein] (PMID 17038422)

Effects on cell and tissue processes:
- eleostearic acid inhibits the reaction [[sodium arsenite affects fatty acid homeostasis] which results in decreased abundance of gamma-Linolenic Acid], in Kidney (PMID 23422533)
- punicic acid inhibits the reaction [[sodium arsenite affects fatty acid homeostasis] which results in decreased abundance of gamma-Linolenic Acid], in Kidney (PMID 23422533)
- [sodium arsenite affects fatty acid homeostasis] which results in decreased abundance of gamma-Linolenic Acid, in Kidney (PMID 23422533)
- [Cisplatin affects fatty acid metabolic process] which results in decreased abundance of gamma-Linolenic Acid, in Serum (PMID 39182635)
- [daidzein affects lipid metabolic process] which affects the abundance of gamma-Linolenic Acid, in Plasma (PMID 39954026)
- [Genistein affects lipid metabolic process] which results in decreased abundance of gamma-Linolenic Acid, in Plasma (PMID 39954026)
- [methylmercuric chloride affects lipid metabolic process] which results in decreased abundance of gamma-Linolenic Acid, in Feces (PMID 31918252)
- [Copper Sulfate affects regulation of metabolic process] which results in increased abundance of gamma-Linolenic Acid, in Feces (PMID 32027963)
